CTP biosynthesis via de novo pathway in Rickettsia akari (strain Hartford)

Class: Pyrimidine metabolism

Sub-pathway: UDP from UMP (UMPK route)
Step 1 of 1: Uridylate kinase, gene pyrH (A1C_01095), UniProt A8GMC4, EC 2.7.4.22
  UMP + ATP = UDP + ADP [RHEA:24400]
  Regulation: Inhibited by UTP.
  Location: Cytoplasm
  Evidence for the pathway: by sequence model
